# Balofloxacin hydrate (JAN)
KEGG drug D02463

Properties
Formula: C20H24FN3O4. 2H2O
Exact mass: 425.1962
Mol weight: 425.45

Efficacy
Antibacterial, Nucleic acid biosynthesis inhibitor

Targets
DNA gyrase
topoisomerase IV

Class
Antibacterial
DG01550  Quinolone
DG01549  Fluoroquinolone

Classification
Drug groups > Antibacterial > DG01550  Quinolone > DG01549  Fluoroquinolone
Antimicrobials > Antibacterials > Nucleic acid synthesis inhibitor > Fluoroquinolone
Antimicrobials abbreviations > Antibacterials > Nucleic acid synthesis inhibitor > Fluoroquinolone

Comment
Fluoroquinolones

Cross-references
PubChem: 7849519
LigandBox: D02463
